FAM168A
Organism: Homo sapiens
Identifier: Q92567
Protein name: Protein FAM168A

Regulation collected from pathway and interaction resources:
- AR (Androgen receptor) regulates transcription of FAM168A [HTRIdb; PMID 20610535]
- Binding partners, no direction known: HGS [HINT, HuRI, IntAct; PMID 26871637, 32296183]; OTUB2 [HuRI, IntAct; PMID 25416956, 31515488]; RBFOX1 [HuRI, IntAct; PMID 24722188, 32296183]

Intercellular roles and location: intracellular